Pathway figure: Early evolutionary landscape of osteosarcoma provides clues for targeted treatment strategies
Paper: The early evolutionary landscape of osteosarcoma provides clues for targeted treatment strategies. Michal Kovac, et al. J Pathol. 2021 Aug;254(5):556-566. PMC8361660, F6
Automatic matches of the figure's words to Homo sapiens gene names (unchecked): CDK4, CCND3, CDKN2A, RB1, CCNE1, CDK2, BRCA1

Caption: Decision tree for application of CDK and PARP inhibitors. (A) The mutation status of CDK2/4/6, cyclin E1/D3, RB1, and CDKN2A is determined from sequencing data or by probe‐based assessment techniques (arrays, multiplex ligation‐dependent probe amplification, fluorescence in situ hybridization analysis). The tumor's response to CDK4/6 inhibition then depends on fulfilling two conditions: (1) CCND3 and CDK4/6 amplifications are present and (2) there are no mutations in RB1 and CCNE1. This is because CCNE1 amplifications confer CDK4 inhibition resistance by having Rb phosphorylated via the CDK2 pathway and the loss of Rb disrupts CDK4 signal transmission. In the same vein, the success of CDK2 inhibition relies on having the status of cyclin E1 as amplified but Rb status as wild type. (B) The analysis of HRRD follows the Myriad Genetics guidelines: a summary score is calculated from BRCA1/BRCA2 mutation status and three independent test scores – LST, LOH‐HDR, and TAI. Tumors with cut‐off scores higher than 42 are deemed positive and should respond to PARP inhibition.
